15-keto-13,14-dihydroprostaglandin A2
Mus musculus, Comparative Toxicogenomics Database, MeSH C025558

Effects on cell and tissue processes:
- [Sodium Selenite results in increased prostaglandin metabolic process] which results in increased abundance of 15-keto-13,14-dihydroprostaglandin A2, in Plasma (PMID 25187657)
